A proposed mechanism of the regulator role of chloroplast
Thioredoxin Redox Regulates ATPase Activity of Magnesium Chelatase CHLI Subunit and Modulates Redox-Mediated Signaling in Tetrapyrrole Biosynthesis and Homeostasis of Reactive Oxygen Species in Pea Plants. Tao Luo, et al. Plant Physiol. 2012 May;159(1):118-130. PMC3375955, F8

A proposed mechanism of the regulator role of chloroplast . In light, Fd is reduced in the photosynthetic electron transport chain of PSI. Chloroplast are then reduced by FTR that receives electrons from Fdred. Thereby, the reduced facilitate reduction of the CHLI subunit to activate the ATPase activity of CHLI. Subsequently, activated chelatase catalyzes the Mg2+ insertion into protoporphyrin IX and chlorophyll biosynthesis continues. If the chloroplast are absent or inactive in plants, the redox state of CHLI is affected, resulting in decreased chelatase activity. Feedback regulation leads to reduced synthesizing capacity. Under the light, the photosynthetic electron transport chains in thylakoid membranes employ diverse redox cofactors such as iron-sulfur clusters, quinones, and excitable systems in photosynthesis that can generate . These can be scavenged by antioxidant system. But in plants with missing or inactive chloroplast , the redox state of some enzymes of the oxidative stress defense system, such as , could be modified, leading to the imbalanced metabolism. The chlorophyll biosynthesis pathway that is impaired by lack of chloroplast , also causes accumulation of . The additional accumulation in the chloroplasts might contribute also to retrograde signaling, which coordinates the expression of . ABI4, An AP2-like transcription factor; CHLD, CHLH, and CHLI, chelatase subunits CHLD, CHLH, and CHLI; Fd, ferredoxin; Fdred, reduced ferredoxin; FTR, ferredoxin- reductase. [See online article for color version of this figure.]
